A compound

## Properties
* Formula: C6H12O6
* Exact mass: 180.0634
* Mol weight: 180.1559

This compound is L-Altrose.
KEGG compound C21032
Also called: L-Altropyranose

## Cross-references
* PubChem: 254816257
* PDB-CCD: 3MK[PDBj] Z6H[PDBj]
